RHEA:19317: 5-(carboxyamino)imidazole ribonucleotide synthase

Enzyme classification: EC 6.3.4.18, 5-(carboxyamino)imidazole ribonucleotide synthase
Equation: 5-amino-1-(5-phospho-beta-D-ribosyl)imidazole + hydrogencarbonate + ATP = 5-carboxyamino-1-(5-phospho-D-ribosyl)imidazole + ADP + phosphate + 2 H(+)
Left side:
- 5-amino-1-(5-phospho-beta-D-ribosyl)imidazole [5-amino-1-(5-phosphonato-β-D-ribosyl)imidazol-3-ium]: CHEBI:137981; formula C8H13N3O7P, charge -1; SMILES Nc1c[nH+]cn1[C@@H]1O[C@H](COP(=O)([O-])[O-])[C@@H](O)[C@H]1O
- hydrogencarbonate: CHEBI:17544; formula CHO3, charge -1; SMILES O=C([O-])O
- ATP [ATP(4−)]: CHEBI:30616; formula C10H12N5O13P3, charge -4; SMILES Nc1ncnc2c1ncn2[C@@H]1O[C@H](COP(=O)([O-])OP(=O)([O-])OP(=O)([O-])[O-])[C@@H](O)[C@H]1O
Right side:
- 5-carboxyamino-1-(5-phospho-D-ribosyl)imidazole [5-carboxylatoamino-1-(5-O-phosphonato-D-ribosyl)imidazole(3−)]: CHEBI:58730; formula C9H11N3O9P, charge -3; SMILES O=C([O-])Nc1cncn1[C@@H]1O[C@H](COP(=O)([O-])[O-])[C@@H](O)[C@H]1O
- ADP [ADP(3−)]: CHEBI:456216; formula C10H12N5O10P2, charge -3; SMILES Nc1ncnc2c1ncn2[C@@H]1O[C@H](COP(=O)([O-])OP(=O)([O-])[O-])[C@@H](O)[C@H]1O
- phosphate [hydrogenphosphate]: CHEBI:43474; formula HO4P, charge -2; SMILES O=P([O-])([O-])O
- 2 x H(+) [hydron]: CHEBI:15378; formula H, charge 1; SMILES [H+]
Reaction SMILES (left to right): NC1=C[NH+]=CN1[C@@H]1O[C@H](COP(=O)([O-])[O-])[C@@H](O)[C@H]1O.O=C([O-])O.NC1=NC=NC2=C1N=CN2[C@@H]1O[C@H](COP(=O)([O-])OP(=O)([O-])OP(=O)([O-])[O-])[C@@H](O)[C@H]1O>>O=C([O-])NC1=CN=CN1[C@@H]1O[C@H](COP(=O)([O-])[O-])[C@@H](O)[C@H]1O.NC1=NC=NC2=C1N=CN2[C@@H]1O[C@H](COP(=O)([O-])OP(=O)([O-])[O-])[C@@H](O)[C@H]1O.O=P([O-])([O-])O.[H+].[H+]
Status: approved, chemically balanced.
Gene Ontology function: GO:0034028 5-(carboxyamino)imidazole ribonucleotide synthase activity
Cross-references: EcoCyc RXN0-742; MetaCyc RXN0-742; KEGG R07404

Enzymes curated in Swiss-Prot (29 proteins, 29 organisms):
- Escherichia coli (strain K12): purK, N5-carboxyaminoimidazole ribonucleotide synthase (P09029; experimental; PMID:8117684)
- Aliivibrio fischeri (strain ATCC 700601 / ES114) (Vibrio fischeri): purK, N5-carboxyaminoimidazole ribonucleotide synthase (Q5E1R3; by sequence model)
- Aquifex aeolicus (strain VF5): purK, N5-carboxyaminoimidazole ribonucleotide synthase (O66608; by sequence model)
- Bacillus subtilis (strain 168): purK, N5-carboxyaminoimidazole ribonucleotide synthase (P12045; by sequence model)
- Brucella melitensis biotype 1 (strain ATCC 23456 / CCUG 17765 / NCTC 10094 / 16M): purK, N5-carboxyaminoimidazole ribonucleotide synthase (P52559; by sequence model)
- Corynebacterium ammoniagenes (Brevibacterium ammoniagenes): purK, N5-carboxyaminoimidazole ribonucleotide synthase (Q44678; by sequence model)
- Haemophilus influenzae (strain ATCC 51907 / DSM 11121 / KW20 / Rd): purK, N5-carboxyaminoimidazole ribonucleotide synthase (P43850; by sequence model)
- Mycobacterium bovis (strain ATCC BAA-935 / AF2122/97): purK, N5-carboxyaminoimidazole ribonucleotide synthase (P65899; by sequence model)
- Mycobacterium leprae (strain TN): purK, N5-carboxyaminoimidazole ribonucleotide synthase (P46701; by sequence model)
- Mycobacterium tuberculosis (strain ATCC 25618 / H37Rv): purK, N5-carboxyaminoimidazole ribonucleotide synthase (P9WHL9; by sequence model)
- Mycobacterium tuberculosis (strain CDC 1551 / Oshkosh): purK, N5-carboxyaminoimidazole ribonucleotide synthase (P9WHL8; by sequence model)
- Pseudomonas aeruginosa (strain ATCC 15692 / DSM 22644 / CIP 104116 / JCM 14847 / LMG 12228 / 1C / PRS 101 / PAO1): purK, N5-carboxyaminoimidazole ribonucleotide synthase (P72158; by sequence model)
- Saccharolobus solfataricus (strain ATCC 35092 / DSM 1617 / JCM 11322 / P2) (Sulfolobus solfataricus): purK, N5-carboxyaminoimidazole ribonucleotide synthase (O06457; by sequence model)
- Staphylococcus aureus (strain COL): purK, N5-carboxyaminoimidazole ribonucleotide synthase (Q5HH19; by sequence model)
- Staphylococcus aureus (strain MRSA252): purK, N5-carboxyaminoimidazole ribonucleotide synthase (Q6GI19; by sequence model)
- Staphylococcus aureus (strain MSSA476): purK, N5-carboxyaminoimidazole ribonucleotide synthase (Q6GAE8; by sequence model)
- Staphylococcus aureus (strain MW2): purK, N5-carboxyaminoimidazole ribonucleotide synthase (Q8NX94; by sequence model)
- Staphylococcus aureus (strain Mu50 / ATCC 700699): purK, N5-carboxyaminoimidazole ribonucleotide synthase (Q99V32; by sequence model)
- Staphylococcus aureus (strain N315): purK, N5-carboxyaminoimidazole ribonucleotide synthase (Q7A695; by sequence model)
- Staphylococcus epidermidis (strain ATCC 12228 / FDA PCI 1200): purK, N5-carboxyaminoimidazole ribonucleotide synthase (Q8CPP2; by sequence model)
- Staphylococcus epidermidis (strain ATCC 35984 / DSM 28319 / BCRC 17069 / CCUG 31568 / BM 3577 / RP62A): purK, N5-carboxyaminoimidazole ribonucleotide synthase (Q5HQA5; by sequence model)
- Staphylococcus haemolyticus (strain JCSC1435): purK, N5-carboxyaminoimidazole ribonucleotide synthase (Q4L574; by sequence model)
- Staphylococcus saprophyticus subsp. saprophyticus (strain ATCC 15305 / DSM 20229 / NCIMB 8711 / NCTC 7292 / S-41): purK, N5-carboxyaminoimidazole ribonucleotide synthase (Q49WI9; by sequence model)
- Synechococcus elongatus (strain ATCC 33912 / PCC 7942 / FACHB-805) (Anacystis nidulans R2): purK, N5-carboxyaminoimidazole ribonucleotide synthase (Q54975; by sequence model)
- Synechocystis sp. (strain ATCC 27184 / PCC 6803 / Kazusa): purK, N5-carboxyaminoimidazole ribonucleotide synthase (P74724; by sequence model)
- Vibrio cholerae serotype O1 (strain ATCC 39315 / El Tor Inaba N16961): purK, N5-carboxyaminoimidazole ribonucleotide synthase (Q9KVT8; by sequence model)
- Vibrio parahaemolyticus serotype O3:K6 (strain RIMD 2210633): purK, N5-carboxyaminoimidazole ribonucleotide synthase (Q87KE0; by sequence model)
- Vibrio vulnificus (strain CMCP6): purK, N5-carboxyaminoimidazole ribonucleotide synthase (Q8DDD8; by sequence model)
- Vibrio vulnificus (strain YJ016): purK, N5-carboxyaminoimidazole ribonucleotide synthase (Q7MGL1; by sequence model)

Literature: PMID:1534690, PMID:10569930, PMID:8117684
